GPR150 (Homo sapiens): relations recorded in Comparative Toxicogenomics Database

GPR150 is affected by Arsenic [PMID 25304211]; Resveratrol [PMID 23557933]; aflatoxin B1 [PMID 22100608]; arsenite(3-) [PMID 23974009]; benzo[a]pyrene [PMID 27901495]; fonofos [PMID 22847954]; parathion [PMID 22847954]; silicon dioxide [PMID 25895662]; terbufos [PMID 22847954]; valproic acid [PMID 28001369, 29154799].